IFNG: innate immunity interactions
Curated in InnateDB. Organism: Homo sapiens.

- ATF1 interacts with IFNG (physical association). electrophoretic mobility supershift assay, peripheral blood mononuclear cell, PMID 18641343
- CTCF interacts with IFNG (physical association). chromatin immunoprecipitation assays, T-helper 1 cell, PMID 19818655
- EP300 interacts with IFNG (physical association; IFNG dna). chromatin immunoprecipitation assays, T cell, T-lymphocyte cell line, PMID 15286281
- GATA3 interacts with IFNG (physical association; IFNG dna). chromatin immunoprecipitation assay, T-helper 1 cell, peripheral blood, PMID 23232398
- IDO1 interacts with IFNG (physical association; IDO1 dna). chromatin immunoprecipitation assays, epithelial cell, amniotic cell line, PMID 16785527
- IFNG interacts with ATF2 (physical association). unspecified method, PMID 18641343; electrophoretic mobility supershift assay, peripheral blood mononuclear cell, PMID 18641343; affinity chromatography technology, peripheral blood mononuclear cell, PMID 18641343; chromatin immunoprecipitation assays, peripheral blood mononuclear cell, PMID 18641343
- IFNG interacts with CREB1 (physical association). unspecified method, PMID 18641343; electrophoretic mobility supershift assay, peripheral blood mononuclear cell, PMID 18641343; affinity chromatography technology, peripheral blood mononuclear cell, PMID 18641343; chromatin immunoprecipitation assays, peripheral blood mononuclear cell, PMID 18641343
- IFNG interacts with CREB1 (transcriptional regulation; IFNG dna). electrophoretic mobility supershift assay, peripheral blood mononuclear cell, PMID 15879136; chromatin immunoprecipitation assays, peripheral blood mononuclear cell, PMID 15879136
- IFNG interacts with IFNGR1 (physical association). nuclear magnetic resonance, PMID 10986460; cross-linking study, PMID 7673114
- IFNG interacts with JUN (physical association). chromatin immunoprecipitation assays, T cell, peripheral blood mononuclear cell, PMID 15522880; unspecified method, PMID 18641343; affinity chromatography technology, peripheral blood mononuclear cell, PMID 18641343; chromatin immunoprecipitation assays, peripheral blood mononuclear cell, PMID 18641343
- IFNG interacts with JUN (physical association; IFNG dna). chromatin immunoprecipitation assays, T cell, peripheral blood mononuclear cell, PMID 15522880; unspecified method, PMID 18641343; affinity chromatography technology, peripheral blood mononuclear cell, PMID 18641343; chromatin immunoprecipitation assays, peripheral blood mononuclear cell, PMID 18641343
- IFNG interacts with NFKBIZ (physical association; NFKBIZ rna, IFNG dna). chromatin immunoprecipitation assay, natural killer cell, peripheral blood mononuclear cell, PMID 21224476
- IFNG interacts with PROX1 (physical association; IFNG dna). chromatin immunoprecipitation assays, T cell, T-lymphocyte cell line, PMID 19160541
- IFNG interacts with STAT1 (physical association; IFNG dna). unspecified method, PMID 12759422; electrophoretic mobility supershift assay, T cell, PMID 11449378
- IFNG interacts with STAT3 (physical association; IFNG dna). chromatin immunoprecipitation assays, T cell, peripheral blood mononuclear cell, PMID 15522880; unspecified method, PMID 12759422
- IFNG interacts with STAT4 (physical association; IFNG dna). chromatin immunoprecipitation assays, T cell, peripheral blood mononuclear cell, PMID 15522880; unspecified method, PMID 12759422; electrophoretic mobility supershift assay, T cell, PMID 11449378
- IFNG physically interacts with CREM (physical interaction; IFNG dna). electrophoretic mobility supershift assay, PMID 9545284
- IFNG physically interacts with RELA (physical interaction; IFNG dna). electrophoretic mobility supershift assay, PMID 7623820
- IFNGR2 interacts with IFNG (physical association). cross-linking study, PMID 7673114
- IRF1 interacts with IFNG (physical association). chromatin immunoprecipitation assays, epithelial cell, amniotic cell line, PMID 16785527; affinity chromatography technology, epithelial cell, amniotic cell line, PMID 16785527; electrophoretic mobility supershift assay, epithelial cell, amniotic cell line, PMID 16785527
- PHF11 interacts with IFNG (physical association; IFNG dna). chromatin immunoprecipitation assay, T cell, T-lymphocyte cell line, PMID 20421878
- TBX21 interacts with IFNG (physical association; IFNG dna). chromatin immunoprecipitation assay, T-helper 1 cell, peripheral blood, PMID 23232398